# SMG5
Type: protein
Organism: Homo sapiens
Identifier: Q9UPR3
Protein name: Nonsense-mediated mRNA decay factor SMG5

Curated causal relations that act on it:
1. HDAC8 (Histone deacetylase 8) stabilizes SMG5 by binding.
  Evidence (PMID 16809764; Homo sapiens, HeLa cell): Here, we report that the human ortholog of the yeast ever-shorter telomeres 1B (EST1B) binds HDAC8. This interaction is regulated by protein kinase A-mediated HDAC8 phosphorylation and protects human EST1B (hEST1B) from ubiquitin-mediated degradation.
2. STUB1 (E3 ubiquitin-protein ligase CHIP) destabilizes SMG5 by polyubiquitination.
  Evidence (PMID 16809764; Homo sapiens, HeLa cell): Here, we report that the human ortholog of the yeast ever-shorter telomeres 1B (EST1B) binds HDAC8. This interaction is regulated by protein kinase A-mediated HDAC8 phosphorylation and protects human EST1B (hEST1B) from ubiquitin-mediated degradation. Phosphorylated HDAC8 preferentially recruits Hsp70 to a complex that inhibits the CHIP (C-terminal heat shock protein interacting protein) E3 ligase-mediated degradation of hEST1B.